Regulator: CCNC (cyclin C)
Species: Homo sapiens
Database: CollecTRI2
Regulator class: candidate transcription cofactor
Content: signed links from curated resources and from text mining of abstracts (ExTRI2); counts in brackets are statements of an increase or a decrease

Activated targets (14):
- VCAM1 (vascular cell adhesion molecule 1): ExTRI2 (2 up, 0 down); PMID 9845536
- IL10 (interleukin 10): ExTRI2; PMID 28805801
- SLC2A4 (solute carrier family 2 member 4): ExTRI2; PMID 35863637
- HES1 (hes family bHLH transcription factor 1): ExTRI2, SIGNOR (2 up, 0 down); PMID 15546612
- NCOA2 (nuclear receptor coactivator 2): ExTRI2; PMID 25986860
- FOS (Fos proto-oncogene, AP-1 transcription factor subunit): ExTRI2; PMID 25741012
- CDKN1A (cyclin dependent kinase inhibitor 1A): ExTRI2 (3 up, 0 down); PMID 31331961, 17612495
- JUN (Jun proto-oncogene, AP-1 transcription factor subunit): ExTRI2; PMID 25741012
- EGR1 (early growth response 1): ExTRI2; PMID 25741012
- CDK3 (cyclin dependent kinase 3): ExTRI2 (2 up, 0 down); PMID 21067790, 25344755
- CDK1 (cyclin dependent kinase 1): ExTRI2; PMID 9584184
- CEBPA (CCAAT enhancer binding protein alpha): ExTRI2 (3 up, 0 down); PMID 28351837, 35863637
- CDK8 (cyclin dependent kinase 8): ExTRI2; PMID 31988137, 21067790, 25344755, 31293642
- TP53 (tumor protein p53): ExTRI2 (2 up, 0 down); PMID 31331961

Repressed targets (4):
- NOTCH1 (notch receptor 1): ExTRI2; PMID 25344755, 34450695
- TYMS (thymidylate synthetase): ExTRI2; PMID 19237534
- TFCP2 (transcription factor CP2): ExTRI2 (0 up, 2 down); PMID 19237534
- CD34 (CD34 molecule): ExTRI2; PMID 19967789
